FADS1 (fatty acid desaturase 1)
Signalling relations curated in SPIKE. Organism: Homo sapiens.

Interacts with: PAAF1 (Y2H) [PMID 17145710, 17353931]; DHCR7 (Y2H) [PMID 17145710, 17353931]